Biosynthesis of aurantinin B, aurantinin C, aurantinin D in Bacillus subtilis

Organism: Bacillus subtilis (NCBI taxon 1423)
Biosynthetic class: PKS
Locus: LYMC01000002.1, positions 865331-945611
Annotation: completeness unknown, quality questionable.

Compounds
- aurantinin B: C44H60O12, 780.4085 Da; SMILES CC(CC(O)C(C)C(O)=O)C\C(C)=C\C=C\C=C\C1C(C)=CC2C(CCC(C)C2O[C@H]2O[C@@H](C)[C@H](O)C(=O)[C@@H]2O)C2\C1=C1\C(C)C(O)C\C\1=C(C)\C(=O)OC2=O; bioactivity: antibacterial at 0.78 µg/mL; structure evidence: NMR [doi:10.1021/jo00246a059]; database ids npatlas:NPA016670
- aurantinin C: SMILES CC1=CC2C(CCC(C)C2O[C@H]2O[C@@H](C)[C@H](O)C(O)[C@@H]2O)C2C(=O)OC(=O)C(C)=C3CC(O)C(C)C3=C2C1/C=C/C=C/C=C(\C)CC(C)CC(O)C(C)C(=O)O; bioactivity: antibacterial at 0.78 mg/mL; structure evidence: NMR [doi:10.1021/acs.jafc.6b04455]
- aurantinin D: bioactivity: antibacterial at 0.78 µg/mL; structure evidence: NMR [doi:10.1021/acs.jafc.6b04455]

Genes, in cluster order
- BG616_04305 (OEI73450.1): transcription antiterminator
- BG616_04310 (OEI73451.1): hypothetical protein. predicted role: biosynthetic; domain order PKS_AT
- BG616_04315 (OEI73452.1): hypothetical protein. predicted role: transport
- BG616_04320 (OEI73453.1): ubiquinone biosynthesis methyltransferase UbiE. predicted role: biosynthetic, additional; domain order oMT
- BG616_04325 (OEI73454.1): hypothetical protein. predicted role: biosynthetic, additional
- BG616_04330 (OEI73455.1): [acyl-carrier-protein] S-malonyltransferase. predicted role: biosynthetic; domain order PKS_AT
- BG616_04335 (OEI73456.1): poly(3-hydroxyalkanoate) depolymerase. predicted role: biosynthetic, additional; domain order PP-binding
- BG616_04340 (OEI73457.1): polyketide biosynthesis protein. predicted role: biosynthetic, additional
- BG616_04345 (OEI73458.1): alpha/beta hydrolase. predicted role: biosynthetic, additional; domains PF00561, Abhydrolase_6
- BG616_04350 (OEI73459.1): hypothetical protein. predicted role: biosynthetic; domain order PP-binding
- BG616_04355 (OEI73460.1): hypothetical protein. predicted role: biosynthetic; domain order PKS_KS(Trans-AT-KS) - Trans-AT_docking - cMT - PKS_PP - PKS_KS(Trans-AT-KS) - Trans-AT_docking - PKS_KR - PP-binding - PKS_KS(Trans-AT-KS) - Trans-AT_docking - ACP_beta - PKS_KS(Trans-AT-KS) - Trans-AT_docking - ACP_beta - ACP_beta
- BG616_04360 (OEI73461.1): hypothetical protein. predicted role: biosynthetic; domain order PKS_KS(Trans-AT-KS) - Trans-AT_docking - PKS_DH2
- BG616_04365 (OEI73462.1): hypothetical protein. predicted role: biosynthetic; domain order PP-binding - PKS_PP - PKS_KS(Trans-AT-KS) - Trans-AT_docking - PKS_DH2 - PKS_KR - PKS_PP - PKS_KS(Trans-AT-KS) - Trans-AT_docking - PKS_DH2 - PKS_KR - cMT - PKS_PP - PKS_KS(Trans-AT-KS) - Trans-AT_docking - PKS_DH2 - PKS_KR
- BG616_04370 (OEI73463.1): hypothetical protein. predicted role: biosynthetic; domain order PP-binding - PKS_PP - PKS_KS(Trans-AT-KS) - Trans-AT_docking - PKS_KR - cMT - ACP_beta - PKS_KS(Trans-AT-KS) - Trans-AT_docking - PKS_DH2 - PKS_KR - PP-binding - PKS_KS(Trans-AT-KS) - Trans-AT_docking - PKS_KR - PP-binding - PKS_KS(Trans-AT-KS)
- BG616_04375 (OEI73464.1): hypothetical protein. predicted role: biosynthetic; domain order PKS_DH2 - PP-binding - PKS_KS(Trans-AT-KS) - Trans-AT_docking
- BG616_04380 (OEI73465.1): hypothetical protein. domain order PKS_DH2
- BG616_04385 (OEI73466.1): hypothetical protein. predicted role: biosynthetic; domain order cMT - PKS_PP - PKS_KS(Trans-AT-KS) - Trans-AT_docking - PKS_KR - PP-binding - PKS_KS(Trans-AT-KS) - Trans-AT_docking - ACP_beta - ACP_beta
- BG616_04390 (OEI73467.1): polyketide beta-ketoacyl:ACP synthase. predicted role: biosynthetic; domain order PKS_KS(Enediyne-KS)
- BG616_04395 (OEI73468.1): 3-hydroxy-3-methylglutaryl-ACP synthase. predicted role: biosynthetic; domains Chal_sti_synt_N
- BG616_04400 (OEI73469.1): enoyl-CoA hydratase. predicted role: biosynthetic, additional; domain order ECH
- BG616_04405 (OEI73470.1): enoyl-CoA hydratase. predicted role: biosynthetic, additional; domain order ECH
- BG616_04410 (OEI73471.1): hypothetical protein. predicted role: biosynthetic, additional; domain order ECH - Thioesterase
- BG616_04415 (OEI73472.1): hypothetical protein
- BG616_04420 (OEI73473.1): glycosyl transferase. predicted role: biosynthetic, additional; domains MGT
- BG616_04425 (OEI73474.1): hypothetical protein
- BG616_04430 (OEI73475.1): hypothetical protein
- BG616_04435 (OEI73476.1): MATE family efflux transporter. predicted role: transport
- BG616_04440 (OEI73477.1): methyltransferase type 11. predicted role: biosynthetic, additional

References: PMID 27806569, doi:10.1021/jo00246a059, doi:10.1021/acs.jafc.6b04455